# MAP3K20
Organism: Homo sapiens
Modification: phosphorylation
Protein name: Mitogen-activated protein kinase kinase kinase 20

Substrates and sites (the sources may list a subunit or partner of the modifying enzyme):
1. CDS1: Thr68 [KEA; PMID 10973490]
2. CHEK2: Thr68 [HPRD, KEA, PhosphoSite, RLIMS-P, dbPTM, phosphoELM; PMID 10973490, 15342622, 16311512, 16481012]
3. H3C3: Ser29 [PhosphoSite]
4. MAP3K20: Thr161 [PhosphoSite, SIGNOR, phosphoELM; PMID 15342622]; Thr162 [PhosphoSite, SIGNOR, phosphoELM; PMID 15342622]; Ser165 [PhosphoSite, SIGNOR, phosphoELM; PMID 15342622]; Ser636 [HPRD; PMID 17192257, 18691976]; Ser637 [HPRD; PMID 16964243, 17322306, 18669648, 18691976, 18767875, 19413330, 19651622]